The Comamonas testosteroni CNB-1 chemotaxis pathway
Chemotaxis Towards Aromatic Compounds: Insights from Comamonas testosteroni. Yun-Hao Wang, et al. Int J Mol Sci. 2019 Jun;20(11):2701. PMC6600141, F3

The Comamonas testosteroni CNB-1 chemotaxis pathway. Both metabolism-dependent and -independent chemotaxis exist in CNB-1 simultaneously. Some chemoreceptors directly sense aromatic compounds, and others sense metabolic intermediates or energy levels. The dotted line indicates a postulate pathway of material transportation.
